Lipopolysaccharide biosynthesis in Leptospira interrogans serogroup Icterohaemorrhagiae serovar copenhageni (strain Fiocruz L1-130)

Class: Bacterial outer membrane biogenesis

Member: 2-dehydro-3-deoxyphosphooctonate aldolase, gene kdsA (LIC_11541), UniProt P61656, EC 2.5.1.55
  D-arabinose 5-phosphate + phosphoenolpyruvate + H2O = 3-deoxy-alpha-D-manno-2-octulosonate-8-phosphate + phosphate [RHEA:14053]
  Location: Cytoplasm
  Evidence for the pathway: by sequence model
Member: 3-deoxy-manno-octulosonate cytidylyltransferase, gene kdsB (LIC_10625), UniProt Q72UN2, EC 2.7.7.38
  3-deoxy-alpha-D-manno-oct-2-ulosonate + CTP = CMP-3-deoxy-beta-D-manno-octulosonate + diphosphate [RHEA:23448]
  Location: Cytoplasm
  Function: Activates KDO (a required 8-carbon sugar) for incorporation into bacterial lipopolysaccharide in Gram-negative bacteria.
  Evidence for the pathway: by sequence model
